Equation: dCMP + (6R)-5,10-methylene-5,6,7,8-tetrahydrofolate + H2O = 5-hydroxymethyl-dCMP + (6S)-5,6,7,8-tetrahydrofolate
Left side:
- dCMP [2'-deoxycytosine 5'-monophosphate(2−)]: CHEBI:57566; formula C9H12N3O7P, charge -2; SMILES Nc1ccn([C@H]2C[C@H](O)[C@@H](COP(=O)([O-])[O-])O2)c(=O)n1
- (6R)-5,10-methylene-5,6,7,8-tetrahydrofolate [(6R)-5,10-methylenetetrahydrofolate(2−)]: CHEBI:15636; formula C20H21N7O6, charge -2; SMILES Nc1nc2c(c(=O)[nH]1)N1CN(c3ccc(C(=O)N[C@@H](CCC(=O)[O-])C(=O)[O-])cc3)C[C@H]1CN2
- H2O [water]: CHEBI:15377; formula H2O, charge 0; SMILES O
Right side:
- 5-hydroxymethyl-dCMP [5-hydroxymethyldeoxycytidylate(2−)]: CHEBI:57962; formula C10H14N3O8P, charge -2; SMILES Nc1nc(=O)n([C@H]2C[C@H](O)[C@@H](COP(=O)([O-])[O-])O2)cc1CO
- (6S)-5,6,7,8-tetrahydrofolate [(6S)-5,6,7,8-tetrahydrofolate(2−)]: CHEBI:57453; formula C19H21N7O6, charge -2; SMILES Nc1nc2c(c(=O)[nH]1)N[C@@H](CNc1ccc(C(=O)N[C@@H](CCC(=O)[O-])C(=O)[O-])cc1)CN2
Reaction SMILES (left to right): NC1=NC(=O)N([C@H]2C[C@H](O)[C@@H](COP(=O)([O-])[O-])O2)C=C1.[H][C@]12CNC3=C(C(=O)NC(N)=N3)N1CN(C1=CC=C(C(=O)N[C@@H](CCC(=O)[O-])C(=O)[O-])C=C1)C2.[H]O[H]>>NC1=NC(=O)N([C@H]2C[C@H](O)[C@@H](COP(=O)([O-])[O-])O2)C=C1CO.NC1=NC2=C(N[C@@H](CNC3=CC=C(C(=O)N[C@@H](CCC(=O)[O-])C(=O)[O-])C=C3)CN2)C(=O)N1
Status: approved, chemically balanced.

Enzymes curated in Swiss-Prot (3 proteins, 3 organisms):
- Enterobacteria phage T4 (Bacteriophage T4): 42 (P08773; physiological direction left-to-right and right-to-left; experimental; PMID:3284582, PMID:562423)
- Enterobacteria phage T2 (Bacteriophage T2): dCH (P18029; physiological direction left-to-right and right-to-left; by similarity)
- Enterobacteria phage T6 (Bacteriophage T6): dCH (P18030; physiological direction left-to-right and right-to-left; by similarity)

Literature: PMID:14217882, PMID:3350013, PMID:10064578

Enzyme classification: EC 2.1.2.8, deoxycytidylate 5-hydroxymethyltransferase
Gene Ontology function: GO:0047153 deoxycytidylate 5-hydroxymethyltransferase activity
Cross-references: MetaCyc 2.1.2.8-RXN; KEGG R01669
Rhea entry RHEA:11280.
